DDX11L8 (Homo sapiens): relations recorded in Comparative Toxicogenomics Database

DDX11L8 is affected by coumarin [PMID 35688186].